baccharin
Homo sapiens, Comparative Toxicogenomics Database, MeSH C012764

Baccharin analog results in decreased activity of protein:
- AKR1C2, AKR1C3 (PMID 25555457)

Baccharin results in decreased activity of protein:
- AKR1C3 (PMID 25555457)
